TNFAIP1: pathway-derived functional interactions
Reactome functional interaction network. Organism: Homo sapiens.

TNFAIP1 is acted on by [expression control] JUN.
TNFAIP1 is functionally linked, without direction, to [same complex, shared input] RND2, RND3.